EC 1.2.1.44: cinnamoyl-CoA reductase (BRENDA) (part 4 of 5)
Reaction: cinnamaldehyde + CoA + NADP+ = cinnamoyl-CoA + NADPH + H+

Protein in Populus x canadensis: poplar [Sarni 1984]
Substrates and products in Populus x canadensis: cinnamoyl-CoA + NADPH -> cinnamaldehyde + CoA + NADP+ (catalyzes preferentially the formation of cinnamaldehyde; product: catalyzes preferentially the formation of cinnamaldehyde) [Sarni 1984]; feruloyl-CoA + NADPH <=> ferulic aldehyde + CoA + NADP+ [Sarni 1984]; p-coumaroyl-CoA + NADPH -> p-coumaric aldehyde + CoA + NADP+ [Sarni 1984]; sinapoyl-CoA + NADPH -> sinapic aldehyde + CoA + NADP+ [Sarni 1984]
Cofactors in Populus x canadensis: NADP+ (not: NADH) [Sarni 1984]
Activators (+) in Populus x canadensis: 2-mercaptoethanol [Sarni 1984]; bovine serum albumin (twofold increase of enzyme activity) [Sarni 1984]; dithiothreitol [Sarni 1984]
Inhibitors (-) in Populus x canadensis: 1,10-phenanthroline [Sarni 1984]; 4-chloromercuribenzoate [Sarni 1984]; N-ethylmaleimide [Sarni 1984]
KM in Populus x canadensis: 0.00235 mM for feruloyl-CoA [Sarni 1984]; 0.0037 mM for sinapoyl-CoA [Sarni 1984]; 0.00427 mM for p-Coumaroyl-CoA [Sarni 1984]; 0.0116 mM for NADPH (cosubstrate sinapoyl-CoA) [Sarni 1984]; 0.0143 mM for NADPH (cosubstrate p-coumaroyl-CoA) [Sarni 1984]; 0.0188 mM for NADPH (cosubstrate feruloyl-CoA) [Sarni 1984]
Specific activity in Populus x canadensis: 1.78 µmol/min/mg (with feruloyl-CoA as substrate) [Sarni 1984]
Source tissue in Populus x canadensis: stem (xylem, sclerenchyma) [Sarni 1984]
Subunits in Populus x canadensis: monomer (1 * 38000, SDS-PAGE) [Sarni 1984]
Molecular weight in Populus x canadensis: 36000 Da (gel filtration) [Sarni 1984]; 38000 Da (1 * 38000, SDS-PAGE) [Sarni 1984]
pH optimum in Populus x canadensis: 6-6.5 [Sarni 1984]
Temperature optimum in Populus x canadensis: 30 °C (assay at) [Sarni 1984]
Stability in Populus x canadensis: 2-mercaptoethanol: stabilizes , only stable in presence of [Sarni 1984]; ethyleneglycol, 15%, stabilizes [Sarni 1984]
Storage in Populus x canadensis: 4°C, mercaptoethanol, ethyleneglycol, 1 month, 35% loss of activity [Sarni 1984]
Purification in Populus x canadensis: poplar stem [Sarni 1984]

Protein in Picea abies: L. Karst, spruce [Luderitz 1981]; ccr (Q1EL79) [Wadenbaeck 2008]
Substrates and products in Picea abies: cinnamoyl-CoA + NADPH -> cinnamaldehyde + CoA + NADP+ [Luderitz 1981]; feruloyl-CoA + NADPH <=> ferulic aldehyde + CoA + NADP+ [Luderitz 1981]; p-coumaroyl-CoA + NADPH -> p-coumaric aldehyde + CoA + NADP+ (i.e. p-hydroxycinnamoyl-CoA, poor substrate) [Luderitz 1981]; sinapoyl-CoA + NADPH -> sinapic aldehyde + CoA + NADP+ [Luderitz 1981]
Cofactors in Picea abies: NADP+ [Luderitz 1981]
Inhibitors (-) in Picea abies: the transcript abundance of CCR can be reduced by 35% in transgenic Norway spruce plants expressing antisense CCR. Down-regulation of CCR results in up to 8% lower lignin content and the apparent contribution of H-lignin to the total lignin decreases. The kappa number of small-scale Kraft pulps is reduced in one CCR down-regulated line [Wadenbaeck 2008]
Specific activity in Picea abies: 17.15 µmol/min/mg [Luderitz 1981]
Localisation in Picea abies: cytosol (of cambial cells) [Luderitz 1981]; cambial sap [Wadenbaeck 2008]
Source tissue in Picea abies: cambium (cambium sap, mainly from cambial and young xylem cells) [Luderitz 1981]; hypocotyl [Luderitz 1981]
Subunits in Picea abies: monomer (1 * 38700, SDS-PAGE) [Luderitz 1981]
Molecular weight in Picea abies: 33000 Da (gel filtration) [Luderitz 1981]; 38700 Da (1 * 38700, SDS-PAGE) [Luderitz 1981]
pH optimum in Picea abies: 6.3 [Luderitz 1981]
Stability in Picea abies: 2-mercaptoethanol: stabilizes , only stable in presence of [Luderitz 1981]; ethyleneglycol, 15%, stabilizes [Luderitz 1981]
Storage in Picea abies: -20°C, presence of: NADP+, 2-mercaptoethanol, ethyleneglycol, several months [Luderitz 1981]
Cloning in Picea abies: five-year-old transgenic plants of Norway spruce Picea abies expressing the Norway spruce gene encoding CCR in antisense orientation under the control of the maize ubiquitin promoter [Wadenbaeck 2008]
Application in Picea abies: industry (down-regulated CCR lines with a reduced kappa number of small-scale Kraft pulps may be a starting point for constructing double mutants with enhanced properties of significance for practical forestry) [Wadenbaeck 2008]
Names used in Picea abies: CCR (ambiguous) [Wadenbaeck 2008]; cinnamoyl CoA reductase [Wadenbaeck 2008]

Protein in Zea mays: studied in [Pichon 1998, Ruelland 2003, Tamasloukht 2011, Smith 2017]
Natural substrates and products in Zea mays: 4-coumaroyl-CoA + NADPH + H+ -> 4-coumaraldehyde + CoA + NADP+ [Tamasloukht 2011]; feruloyl-CoA + NADPH + H+ -> coniferaldehyde + CoA + NADP+ [Tamasloukht 2011]; sinapoyl-CoA + NADPH + H+ -> sinapaldehyde + CoA + NADP+ [Tamasloukht 2011]; cinnamoyl-CoA + NADPH + H+ -> cinnamaldehyde + CoA + NADP+ [Smith 2017]
Substrates and products in Zea mays: cinnamoyl-CoA + NADPH -> cinnamaldehyde + CoA + NADP+ [Pichon 1998]; 4-coumaroyl-CoA + NADPH + H+ -> 4-coumaraldehyde + CoA + NADP+ [Smith 2017]; feruloyl-CoA + NADPH + H+ -> coniferaldehyde + CoA + NADP+ [Smith 2017]
Cofactors in Zea mays: NADPH [Tamasloukht 2011, Smith 2017]
KM in Zea mays: 0.0028 mM for 4-coumaroyl-CoA (pH and temperature not specified in the publication) [Tamasloukht 2011]; 0.00658 mM for sinapoyl-CoA (pH and temperature not specified in the publication) [Tamasloukht 2011]; 0.00926 mM for feruloyl-CoA (pH and temperature not specified in the publication) [Tamasloukht 2011]
Function in Zea mays: malfunction (in the ccr1 mutant, CCR1 gene expression is reduced to 31% of the residual wild type level leading to a decrease in lignin content and significant changes in lignin structure. 4-hydroxyphenyl units are strongly decreased and the syringyl/guaiacyl ratio is slightly increased. Down-regulation of CCR1 alters schlerenchymatic fibre morphology and cell wall structure. Moderate down-regulation of CCR1 significantly improves cell wall digestibility in maize) [Tamasloukht 2011]
Localisation in Zea mays: cytosol [Ruelland 2003]
Source tissue in Zea mays: root [Pichon 1998]; mesocotyl (active lignifying tissue) [Ruelland 2003]; root (active lignifying tissue) [Ruelland 2003]
Cloning in Zea mays: two genes ZmCCR1 and ZmCCR2, ZmCCR1 is involved in constitutive lignification, function of ZmCCR2 unknown [Pichon 1998]; expressed in Escherichia coli BL21 cells [Tamasloukht 2011]
Names used in Zea mays: CCR (ambiguous) [Pichon 1998, Ruelland 2003]; CCR1 [Tamasloukht 2011, Smith 2017]; cinnamoyl-CoA reductase 1 [Tamasloukht 2011]

Protein in Solanum lycopersicum: CCR2 (Q4U1I4), CCR1 (Q4U1I5) [van der Rest 2006]
Natural substrates and products in Solanum lycopersicum: cinnamaldehyde + CoA + NADP+ -> cinnamoyl-CoA + NADPH + H+ [van der Rest 2006]
Substrates and products in Solanum lycopersicum: caffeoyl-CoA + NADPH + H+ -> caffealdehyde + CoA + NADP+ (activity assay) [van der Rest 2006]; coumaroyl-CoA + NADPH + H+ -> coumaraldehyde + CoA + NADP+ (activity assay) [van der Rest 2006]; feruloyl-CoA + NADPH + H+ -> coniferaldehyde + CoA + NADP+ (activity assay) [van der Rest 2006]; sinapoyl-CoA + NADPH + H+ -> sinapaldehyde + CoA + NADP+ (activity assay) [van der Rest 2006]
Cofactors in Solanum lycopersicum: NADPH [van der Rest 2006]
kcat in Solanum lycopersicum: 0.33 s-1 for caffeoyl-CoA (CCR1) [van der Rest 2006]; 0.43 s-1 for coumaroyl-CoA (CCR1) [van der Rest 2006]; 0.96 s-1 for sinapoyl-CoA (CCR1) [van der Rest 2006]; 1.6 s-1 for feruloyl-CoA (CCR2) [van der Rest 2006]; 14.2 s-1 for feruloyl-CoA (CCR1) [van der Rest 2006]
Source tissue in Solanum lycopersicum: flower [van der Rest 2006]; leaf [van der Rest 2006]; stem [van der Rest 2006]
Molecular weight in Solanum lycopersicum: 36800 Da (predicted molecular mass for CCR1 and CCR2) [van der Rest 2006]
pH optimum in Solanum lycopersicum: 6.2 (activity assay) [van der Rest 2006]
Cloning in Solanum lycopersicum: for generation of RNAi constructs and for tomato transformation through Agrobacterium tumefaciens, into the pGEX4T-1 vector for expression in Escherichia coli BL21 cells [van der Rest 2006]
Purification in Solanum lycopersicum: recombinant proteins are purified on a glutathione resin [van der Rest 2006]
Names used in Solanum lycopersicum: CCR1 [van der Rest 2006]; CCR2 [van der Rest 2006]; cinnamoyl-CoA reductase [van der Rest 2006]

Protein in Salvia miltiorrhiza: H9N7V9 [Wang 2012]; studied in [Wang 2017]
Natural substrates and products in Salvia miltiorrhiza: cinnamoyl-CoA + NADPH + H+ -> cinnamaldehyde + CoA + NADP+ [Wang 2017]
Substrates and products in Salvia miltiorrhiza: 4-coumaroyl-CoA + NADPH + H+ -> 4-coumaraldehyde + CoA + NADP+ [Wang 2017]
Cofactors in Salvia miltiorrhiza: NADPH [Wang 2017]
Function in Salvia miltiorrhiza: malfunction (enzyme downregulation increases the biosynthesis of phenolic acids) [Wang 2017]; metabolism (cinnamoyl CoA reductase is the dedicated enzyme in the lignin pathway) [Wang 2017]
Expression in Salvia miltiorrhiza: up-regulated (enzyme expression can be induced by exposure to Xanthomonas campestris pv. Campestris or methyl jasmonate. Enzyme expression is highest in old roots, flowers, and young leaves) [Wang 2012]
Source tissue in Salvia miltiorrhiza: flower [Wang 2012]; leaf [Wang 2012]; root [Wang 2012]
Subunits in Salvia miltiorrhiza: x * 35700, calculated from amino acid sequence [Wang 2012]
Molecular weight in Salvia miltiorrhiza: 35700 Da (x * 35700, calculated from amino acid sequence) [Wang 2012]
pI in Salvia miltiorrhiza: 6.1 (calculated from amino acid sequence) [Wang 2012]
Cloning in Salvia miltiorrhiza: expressed in Nicotiana benthamiana [Wang 2017]
Names used in Salvia miltiorrhiza: CCR [Wang 2012]; cinnamoyl CoA reductase [Wang 2012, Wang 2017]; CCR1 [Wang 2017]

Protein in Forsythia suspensa: studied in [Gross 1975]
Natural substrates and products in Forsythia suspensa: feruloyl-CoA + NADPH + H+ -> ferulic aldehyde + CoA + NADP+ (enzyme of lignification) [Gross 1975]
Substrates and products in Forsythia suspensa: 5-hydroxyferuloyl-CoA + NADPH + H+ -> 5-hydroxyferulic aldehyde + CoA + NADP+ (low activity) [Gross 1975]; 5-hydroxyferuloyl-CoA + NADPH + H+ -> 5-hydroxyferulic aldehyde + CoA + NADP+ (i.e. 4,5-dihydroxy-3-methoxycinnamoyl-CoA) [Gross 1975]; caffeoyl-CoA + NADPH -> caffeic aldehyde + CoA + NADP+ (poor substrate) [Gross 1975]; cinnamoyl-CoA + NADPH -> cinnamaldehyde + CoA + NADP+ (low activity) [Gross 1975]; feruloyl-CoA + NADPH -> ferulic aldehyde + CoA + NADP+ [Gross 1975]; p-coumaroyl-CoA + NADPH -> p-coumaric aldehyde + CoA + NADP+ (i.e. p-hydroxycinnamoyl-CoA, poor substrate) [Gross 1975]; sinapoyl-CoA + NADPH -> sinapic aldehyde + CoA + NADP+ (low activity) [Gross 1975]
Cofactors in Forsythia suspensa: NADP+ (not: NADH) [Gross 1975]
Metals and ions in Forsythia suspensa: addition of Mg2+, Mn2+, Zn2+, Fe2+ has no effect [Gross 1975]
KM in Forsythia suspensa: 0.022 mM for feruloyl-CoA [Gross 1975]; 0.045 mM for NADPH (cosubstrate feruloyl-CoA) [Gross 1975]
Source tissue in Forsythia suspensa: stem [Gross 1975]
Molecular weight in Forsythia suspensa: 40000 Da (gel filtration) [Gross 1975]
pH optimum in Forsythia suspensa: 7.4-7.8 [Gross 1975]
Purification in Forsythia suspensa: partial [Gross 1975]

Protein in Populus trichocarpa: CCR (O65880) (cultivar Trichobel) [Leple 2007, Ralph 2008]; studied in [Yan 2019]
Substrates and products in Populus trichocarpa: caffeoyl-CoA + NADPH + H+ -> caffeylaldehyde + CoA + NADP+ [Yan 2019]; feruloyl-CoA + NADPH + H+ -> coniferaldehyde + CoA + NADP+ [Yan 2019]
Cofactors in Populus trichocarpa: NADPH [Yan 2019]
Inhibitors (-) in Populus trichocarpa: CCR is more downregulated in colored than in the white zones of stems of transformants [Leple 2007]
Function in Populus trichocarpa: malfunction (suppression of enzyme gene expression results in a reduction in cinnamyl alcohol dehydrogenase enzyme activity in stem-differentiating xylem) [Yan 2019]
Source tissue in Populus trichocarpa: xylem [Leple 2007, Ralph 2008]
Variants in Populus trichocarpa: in CCR-deficient poplar, valuable marker compound is present in lignins, which derivates from novel structures produced when ferulic acid is incorporated into lignins [Ralph 2008]
Subunits in Populus trichocarpa: x * 63000, GST-tagged enzyme, SDS-PAGE [Yan 2019]
Cloning in Populus trichocarpa: introduction of four different constructs into poplar (Populus tremula x Populus alba) [Leple 2007]
Application in Populus trichocarpa: industry (downregulation of CCR in transgenic poplar (Populus tremula x Populus alba) is associated with up to 50% reduced lignin content and an orange-brown, often patchy, coloration of the outer xylem. Lignin is relatively more reduced in syringyl than in guaiacyl units. Elevated ferulic acid levels, ferulic acid is incorporated into the lignin via ether bonds. Reduced levels of lignin and hemicellulose are associated with an increased proportion of cellulose. Stress response induced by altered cell wall structure. Chemical pulping of wood derived from 5-year-old, field-grown transgenic lines reveal improved pulping characteristics, but growth is affected in all transgenic lines tested. Trees harboring CCR alleles that result in reduced CCR activity are interesting progenitors for breeding programs. The lower lignin and hemicellulose levels and associated relative increase in cellulose suggest that CCR downregulation may be a good strategy to improve plant biomass for bioethanol production) [Leple 2007]; the thioacidolysis monomer 1,2,2-trithioethyl ethylguaiacol is a general marker for incorporation of ferulic acid into the lignification process, and is an indicator that can be used judiciously for CCR downregulation in a variety of plants as long as the background levels in control materials are measured [Ralph 2008]
Names used in Populus trichocarpa: CCR (ambiguous) [Leple 2007, Ralph 2008]; cinnamoyl-coenzyme A reductase [Leple 2007]; cinnamoyl CoA reductase [Ralph 2008]; CCR2 [Yan 2019]

Protein in Oryza sativa: studied in [Kawasaki 2006, Borah 2018]
Natural substrates and products in Oryza sativa: cinnamaldehyde + CoA + NADP+ -> cinnamoyl-CoA + NADPH + H+ [Kawasaki 2006]
Substrates and products in Oryza sativa: feruloyl-CoA + NADPH + H+ -> coniferaldehyde + CoA + NADP+ (activity assay) [Kawasaki 2006]
Cofactors in Oryza sativa: NADPH [Kawasaki 2006]
Activators (+) in Oryza sativa: OsRac1 (interaction with OsRac1, one of the Rac/Rop family of small GTPases, lead to the enzymatic activation of OsCCR1 in vitro) [Kawasaki 2006]; sphingolipid elicitor (induction of expression) [Kawasaki 2006]
Function in Oryza sativa: malfunction (enzyme knockdown transgenics display a decrease in root and anther lignin depositions. Isoform CCR14 knockdown transgenics display loss of lignification in their anthers) [Borah 2018]; metabolism (isoform CCR14 is a substrate of the SCF(FBK1) E3 ligase complex, and its degradation is mediated by the 26S proteasome) [Borah 2018]
Localisation in Oryza sativa: cytosol (cytosolic localization of OsCCR1-GFP in rice protoplast) [Kawasaki 2006]
Subunits in Oryza sativa: x * 45000, His6-tagged enzyme, SDS-PAGE [Borah 2018]
pH optimum in Oryza sativa: 6.25 (activity assay) [Kawasaki 2006]
Temperature optimum in Oryza sativa: 30 °C (activity assay) [Kawasaki 2006]
Cloning in Oryza sativa: for the construction of a yeast two-hybrid assay prey vectors containing different fragments of OsCCR1 are made by using the pVP16 vector, for transient expression in rice protoplasts a OsCCR1-GFP construct is generated, full length OsCCR1 is cloned into a pET30 vector for expression in Escherichia coli cells [Kawasaki 2006]
Names used in Oryza sativa: cinnamoyl-CoA reductase [Kawasaki 2006]; OsCCR1 [Kawasaki 2006]; CCR14 isoform [Borah 2018]

Protein in Pinus koraiensis: studied in [Chao 2019]
Natural substrates and products in Pinus koraiensis: cinnamoyl-CoA + NADPH + H+ -> cinnamaldehyde + CoA + NADP+ [Chao 2019]
Substrates and products in Pinus koraiensis: 4-coumaroyl-CoA + NADPH + H+ -> 4-coumaraldehyde + CoA + NADP+ [Chao 2019]; caffeoyl-CoA + NADPH + H+ -> caffeylaldehyde + NADP+ [Chao 2019]; feruloyl-CoA + NADPH + H+ -> coniferaldehyde + CoA + NADP+ [Chao 2019]; sinapoyl-CoA + NADPH + H+ -> sinapaldehyde + CoA + NADP+ [Chao 2019]
Cofactors in Pinus koraiensis: NADPH [Chao 2019]
KM in Pinus koraiensis: 0.07042 mM for feruloyl-CoA (at pH 6.0, temperature not specified in the publication) [Chao 2019]; 0.0766 mM for sinapoyl-CoA (at pH 6.0, temperature not specified in the publication) [Chao 2019]; 0.09838 mM for caffeoyl-CoA (at pH 6.0, temperature not specified in the publication) [Chao 2019]; 0.2743 mM for 4-coumaroyl-CoA (at pH 6.0, temperature not specified in the publication) [Chao 2019]
Source tissue in Pinus koraiensis: xylem [Chao 2019]
Cloning in Pinus koraiensis: expressed in Escherichia coli M15 cells [Chao 2019]
Purification in Pinus koraiensis: Ni-NTA agarose column chromatography [Chao 2019]
Names used in Pinus koraiensis: CCR [Chao 2019]

Protein in Pinus massoniana: studied in [Chao 2019]
Natural substrates and products in Pinus massoniana: cinnamoyl-CoA + NADPH + H+ -> cinnamaldehyde + CoA + NADP+ [Chao 2019]
Substrates and products in Pinus massoniana: 4-coumaroyl-CoA + NADPH + H+ -> 4-coumaraldehyde + CoA + NADP+ [Chao 2019]; caffeoyl-CoA + NADPH + H+ -> caffeylaldehyde + NADP+ [Chao 2019]; feruloyl-CoA + NADPH + H+ -> coniferaldehyde + CoA + NADP+ [Chao 2019]; sinapoyl-CoA + NADPH + H+ -> sinapaldehyde + CoA + NADP+ [Chao 2019]
Cofactors in Pinus massoniana: NADPH [Chao 2019]
KM in Pinus massoniana: 0.0356 mM for feruloyl-CoA (at pH 6.0, temperature not specified in the publication) [Chao 2019]; 0.1265 mM for 4-coumaroyl-CoA (at pH 6.0, temperature not specified in the publication) [Chao 2019]; 0.1533 mM for sinapoyl-CoA (at pH 6.0, temperature not specified in the publication) [Chao 2019]; 0.3925 mM for caffeoyl-CoA (at pH 6.0, temperature not specified in the publication) [Chao 2019]
Source tissue in Pinus massoniana: xylem [Chao 2019]
Cloning in Pinus massoniana: expressed in Escherichia coli M15 cells [Chao 2019]
Purification in Pinus massoniana: Ni-NTA agarose column chromatography [Chao 2019]
Names used in Pinus massoniana: CCR [Chao 2019]

Protein in Vitis vinifera: studied in [Chao 2019]
Natural substrates and products in Vitis vinifera: cinnamoyl-CoA + NADPH + H+ -> cinnamaldehyde + CoA + NADP+ [Chao 2019]
Substrates and products in Vitis vinifera: 4-coumaroyl-CoA + NADPH + H+ -> 4-coumaraldehyde + CoA + NADP+ [Chao 2019]; caffeoyl-CoA + NADPH + H+ -> caffeylaldehyde + NADP+ [Chao 2019]; feruloyl-CoA + NADPH + H+ -> coniferaldehyde + CoA + NADP+ [Chao 2019]; sinapoyl-CoA + NADPH + H+ -> sinapaldehyde + CoA + NADP+ [Chao 2019]
Cofactors in Vitis vinifera: NADPH [Chao 2019]
KM in Vitis vinifera: 0.01885 mM for caffeoyl-CoA (at pH 6.0, temperature not specified in the publication) [Chao 2019]; 0.0716 mM for feruloyl-CoA (at pH 6.0, temperature not specified in the publication) [Chao 2019]; 0.2157 mM for 4-coumaroyl-CoA (at pH 6.0, temperature not specified in the publication) [Chao 2019]; 0.8769 mM for sinapoyl-CoA (at pH 6.0, temperature not specified in the publication) [Chao 2019]
Source tissue in Vitis vinifera: xylem [Chao 2019]
Cloning in Vitis vinifera: expressed in Escherichia coli M15 cells [Chao 2019]
Purification in Vitis vinifera: Ni-NTA agarose column chromatography [Chao 2019]
Names used in Vitis vinifera: CCR [Chao 2019]

Protein in Ziziphus jujuba: studied in [Chao 2019]
Natural substrates and products in Ziziphus jujuba: cinnamoyl-CoA + NADPH + H+ -> cinnamaldehyde + CoA + NADP+ [Chao 2019]
Substrates and products in Ziziphus jujuba: 4-coumaroyl-CoA + NADPH + H+ -> 4-coumaraldehyde + CoA + NADP+ [Chao 2019]; caffeoyl-CoA + NADPH + H+ -> caffeylaldehyde + NADP+ [Chao 2019]; feruloyl-CoA + NADPH + H+ -> coniferaldehyde + CoA + NADP+ [Chao 2019]; sinapoyl-CoA + NADPH + H+ -> sinapaldehyde + CoA + NADP+ [Chao 2019]
Cofactors in Ziziphus jujuba: NADPH [Chao 2019]
KM in Ziziphus jujuba: 0.0238 mM for feruloyl-CoA (at pH 6.0, temperature not specified in the publication) [Chao 2019]; 0.078 mM for sinapoyl-CoA (at pH 6.0, temperature not specified in the publication) [Chao 2019]; 0.1165 mM for 4-coumaroyl-CoA (at pH 6.0, temperature not specified in the publication) [Chao 2019]; 0.1817 mM for caffeoyl-CoA (at pH 6.0, temperature not specified in the publication) [Chao 2019]
Cloning in Ziziphus jujuba: expressed in Escherichia coli M15 cells [Chao 2019]
Purification in Ziziphus jujuba: Ni-NTA agarose column chromatography [Chao 2019]
Names used in Ziziphus jujuba: CCR [Chao 2019]

Protein in Eucalyptus gunnii: studied in [Goffner 1995a, Goffner 1995b]
Substrates and products in Eucalyptus gunnii: cinnamoyl-CoA + NADPH -> cinnamaldehyde + CoA + NADP+ [Goffner 1995a, Goffner 1995b]; feruloyl-CoA + NADPH -> ferulic aldehyde + CoA + NADP+ [Goffner 1995a]; p-coumaroyl-CoA + NADPH -> p-coumaric aldehyde + CoA + NADP+ [Goffner 1995a]; sinapoyl-CoA + NADPH -> sinapic aldehyde + CoA + NADP+ [Goffner 1995a]
Source tissue in Eucalyptus gunnii: xylem [Goffner 1995a, Goffner 1995b]
Molecular weight in Eucalyptus gunnii: 38000 Da (gel filtration) [Goffner 1995a]
pH optimum in Eucalyptus gunnii: 5.3-6.5 [Goffner 1995a]
Cloning in Eucalyptus gunnii: production of active enzyme in Escherichia coli [Goffner 1995b]
Names used in Eucalyptus gunnii: CCR (ambiguous) [Goffner 1995a, Goffner 1995b]

Protein in Oryza sativa Indica Group: studied in [Chao 2019]
Natural substrates and products in Oryza sativa Indica Group: cinnamoyl-CoA + NADPH + H+ -> cinnamaldehyde + CoA + NADP+ [Chao 2019]
Substrates and products in Oryza sativa Indica Group: 4-coumaroyl-CoA + NADPH + H+ -> 4-coumaraldehyde + CoA + NADP+ [Chao 2019]; caffeoyl-CoA + NADPH + H+ -> caffeylaldehyde + NADP+ [Chao 2019]; feruloyl-CoA + NADPH + H+ -> coniferaldehyde + CoA + NADP+ [Chao 2019]; sinapoyl-CoA + NADPH + H+ -> sinapaldehyde + CoA + NADP+ [Chao 2019]
Cofactors in Oryza sativa Indica Group: NADPH [Chao 2019]
Cloning in Oryza sativa Indica Group: expressed in Escherichia coli M15 cells [Chao 2019]
Purification in Oryza sativa Indica Group: Ni-NTA agarose column chromatography [Chao 2019]
Names used in Oryza sativa Indica Group: CCR [Chao 2019]

Protein in Nicotiana tabacum: tobacco; transgenic, antisense CCR plants; L. cv. Samsun [Ralph 1998]; tobacco; transgenic, antisense CCR plants [Pincon 2001]; studied in [Ralph 2008]
Substrates and products in Nicotiana tabacum: cinnamoyl-CoA + NADPH -> cinnamaldehyde + CoA + NADP+ [Ralph 1998]
Inhibitors (-) in Nicotiana tabacum: inhibition by antisense strategy alters lignin content and structure [Ralph 1998, Pincon 2001]
Variants in Nicotiana tabacum: in CCR-deficient plants, valuable marker compound is present in lignins, which derivates from novel structures produced when ferulic acid is incorporated into lignins [Ralph 2008]
Application in Nicotiana tabacum: the thioacidolysis monomer 1,2,2-trithioethyl ethylguaiacol is a general marker for incorporation of ferulic acid into the lignification process, and is an indicator that can be used judiciously for CCR downregulation in a variety of plants as long as the background levels in control materials are measured [Ralph 2008]
Names used in Nicotiana tabacum: CCR (ambiguous) [Ralph 1998, Pincon 2001, Ralph 2008]; cinnamoyl CoA reductase [Ralph 2008]

Protein in Isatis tinctoria: CCR (D3J7Z3) [Hu 2010]
Natural substrates and products in Isatis tinctoria: cinnamoyl-CoA + NADPH + H+ -> cinnamaldehyde + CoA + NADP+ [Hu 2010]
Cofactors in Isatis tinctoria: NADPH [Hu 2010]
Source tissue in Isatis tinctoria: leaf [Hu 2010]; root (highest expression) [Hu 2010]; stem [Hu 2010]
Molecular weight in Isatis tinctoria: 37500 Da (calculated from amino acid sequence) [Hu 2010]
Cloning in Isatis tinctoria: expressed in Escherichia coli BL21(DE3) cells [Hu 2010]
Names used in Isatis tinctoria: CCR [Hu 2010]

Protein in Vaccinium corymbosum: CCR (B6E2B5) (cv. Bluecrop) [Khraiwesh 2013]
Cofactors in Vaccinium corymbosum: NADPH [Khraiwesh 2013]
Function in Vaccinium corymbosum: metabolism the enzyme is involved in lignin biosynthesis [Khraiwesh 2013]; physiological function CCR is responsible for the CoA ester conversion into aldehyde in monolignol biosynthesis, which diverts phenylpropanoid-derived metabolites into the biosynthesis of lignin. Lignifications in blueberry fruits are regulated under various post-harvest conditions [Khraiwesh 2013]
Source tissue in Vaccinium corymbosum: fruit differential expression level of CCR between freshly harvested and stored fruits as well as between fruits stored under various storage conditions. A high VcCCR transcript level is detected in freshly harvested blueberry fruits and fruits stored at 24% CO2 + 18% O2, while VcCCR is expressed at low levels in blueberry fruits stored at 6% CO2 + 18% O2, 18% CO2 +18% O2 and cold storage [Khraiwesh 2013]
Cloning in Vaccinium corymbosum: gene CCR, DNA and amino acid sequence determination and analysis, phylogenetic tree, expression analysis by differential display reverse transcription-polymerase chain reaction, DDRT-PCR, recombinant expression in Escherichia coli [Khraiwesh 2013]
Names used in Vaccinium corymbosum: CCR [Khraiwesh 2013]; VcCCR [Khraiwesh 2013]

References:
[Sarni 1984] Sarni, F.; Grand, C.; Boudet, A.M. Purification and properties of cinnamoyl-CoA reductase and cinnamyl alcohol dehydrogenase from poplar stems (Populus X euramericana) (1984), Eur. J. Biochem., 139, 259-265.
[Luderitz 1981] Luderitz, T.; Grisebach, H. Enzymic synthesis of lignin precursors. Comparison of cinnamoyl-CoA reductase and cinnamyl alcohol:NADP+ dehydrogenase from spruce (Picea abies L.) and soybean (Glycine max L.) (1981), Eur. J. Biochem., 119, 115-124.
[Gross 1975] Gross, G.G.; Kreiten, W. Reduction of coenzyme A thioesters of cinnamic acids with an enzyme preparation from lignifying tissue of Forsythia (1975), FEBS Lett., 54, 259-262.
[Goffner 1995a] Goffner, D.; Campbell, M.M.; Boudet, A.M. Purification and characterization of cinnamoyl-CoA reductase from Eucalyptus gunnii (1995), Colloq. Inst. Natl. Rech. Agron., 69, 329-330.
[Goffner 1995b] Goffner, D.; Grima-Pettenati, J.; Feuillet, C.; Boudet, A.M. Cinnamoyl-CoA reductase and cinnamyl alcohol dehydrogenase: Characterization at the biochemical and molecular level of two enzymes involved in lignin synthesis (1995), Colloq. Inst. Natl. Rech. Agron., 69, 331-332.
[Ralph 1998] Ralph, J.; Hatfield, R.D.; Piquemal, J.; Yahiaoui, N.; Pean, M.; Lapierre, C.; Boudet, A.M. NMR characterization of altered lignins extracted from tobacco plants down-regulated for lignification enzymes cinnamyl-alcohol dehydrogenase and cinnamoyl-CoA reductase (1998), Proc. Natl. Acad. Sci. USA, 95, 12803-12808.
[Pincon 2001] Pincon, G.; Chabannes, M.; Lapierre, C.; Pollet, B.; Ruel, K.; Joseleau, J.P.; Boudet, A.M.; Legrand, M. Simultaneous down-regulation of caffeic/5-hydroxy ferulic acid-O-methyltransferase I and cinnamoyl-coenzyme A reductase in the progeny from a cross between tobacco lines homozygous for each transgene. Consequences for plant development and lignin synthesis (2001), Plant Physiol., 126, 145-155.
[Pichon 1998] Pichon, M.; Courbou, I.; Beckert, M.; Boudet, A.M.; Grima-Pettenati, J. Cloning and characterization of two maize cDNAs encoding cinnamoyl-CoA reductase (CCR) and differential expression of the corresponding genes (1998), Plant Mol. Biol., 38, 671-676.
[Ruelland 2003] Ruelland, E.; Campalans, A.; Selman-Housein, G.; Puigdomenech, P.; Rigau, J. Cellular and subcellular localization of the lignin biosynthetic enzymes caffeic acid-O-methyltransferase, cinnamyl alcohol dehydrogenase and cinnamoyl-coenzyme A reductase in two monocots, sugarcane and maize (2003), Physiol. Plant., 117, 93-99.
[van der Rest 2006] van der Rest, B.; Danoun, S.; Boudet, A.M.; Rochange, S.F. Down-regulation of cinnamoyl-CoA reductase in tomato (Solanum lycopersicum L.) induces dramatic changes in soluble phenolic pools (2006), J. Exp. Bot., 57, 1399-1411.
[Kawasaki 2006] Kawasaki, T.; Koita, H.; Nakatsubo, T.; Hasegawa, K.; Wakabayashi, K.; Takahashi, H.; Umemura, K.; Umezawa, T.; Shimamoto, K. Cinnamoyl-CoA reductase, a key enzyme in lignin biosynthesis, is an effector of small GTPase Rac in defense signaling in rice (2006), Proc. Natl. Acad. Sci. USA, 103, 230-235.
[Leple 2007] Leple, J.C.; Dauwe, R.; Morreel, K.; Storme, V.; Lapierre, C.; Pollet, B.; Naumann, A.; Kang, K.Y.; Kim, H.; Ruel, K.; Lefebvre, A.; Joseleau, J.P.; Grima-Pettenati, J.; De Rycke, R.; Andersson-Gunneras, S.; Erban, A.; Fehrle, I.; Petit-Conil, M.; Kopka, J.; Polle, A.; Messens, E.; Sundberg, B.; Mans, M.a.n.s.f. Downregulation of cinnamoyl-coenzyme A reductase in poplar: multiple-level phenotyping reveals effects on cell wall polymer metabolism and structure (2007), Plant Cell, 19, 3669-3691.
[Ralph 2008] Ralph, J.; Kim, H.; Lu, F.; Grabber, J.H.; Leple, J.C.; Berrio-Sierra, J.; Derikvand, M.M.; Jouanin, L.; Boerjan, W.; Lapierre, C. Identification of the structure and origin of a thioacidolysis marker compound for ferulic acid incorporation into angiosperm lignins (and an indicator for cinnamoyl CoA reductase deficiency) (2008), Plant J., 53, 368-379.
[Wadenbaeck 2008] Wadenbaeck, J.; von Arnold, S.; Egertsdotter, U.; Walter, M.H.; Grima-Pettenati, J.; Goffner, D.; Gellerstedt, G.; Gullion, T.; Clapham, D. Lignin biosynthesis in transgenic Norway spruce plants harboring an antisense construct for cinnamoyl CoA reductase (CCR) (2008), Transgenic Res., 17, 379-392.
[Hu 2010] Hu, Y.; Di, P.; Chen, J.; Xiao, Y.; Zhang, L.; Chen, W. Isolation and characterization of a gene encoding cinnamoyl-CoA reductase from Isatis indigotica Fort. (2010), Mol. Biol. Rep., 38, 2075-2083.
[Tamasloukht 2011] Tamasloukht, B.; Wong Quai Lam, M.S.; Martinez, Y.; Tozo, K.; Barbier, O.; Jourda, C.; Jauneau, A.; Borderies, G.; Balzergue, S.; Renou, J.P.; Huguet, S.; Martinant, J.P.; Tatout, C.; Lapierre, C.; Barriere, Y.; Goffner, D.; Pichon, M. Characterization of a cinnamoyl-CoA reductase 1 (CCR1) mutant in maize: effects on lignification, fibre development, and global gene expression (2011), J. Exp. Bot., 62, 3837-3848.
[Wang 2012] Wang, Z.; Cui, L.; Chen, C.; Liu, X.; Yan, Y.; Wang, Z. Downregulation of cinnamoyl CoA reductase affects lignin and phenolic acids biosynthesis in Salvia miltiorrhiza Bunge (2012), Plant Mol. Biol. Rep., 30, 1229-1236.
[Khraiwesh 2013] Khraiwesh, B.; Harb, J.; Qudeimat, E. Molecular cloning and characterization of polygalacturonase-inhibiting protein and cinnamoyl-Coa reductase genes and their association with fruit storage conditions in blueberry (Vaccinium corymbosum) (2013), J. Gen. Eng. Biotechnol., 11, 1-8 .
[Smith 2017] Smith, R.A.; Cass, C.L.; Mazaheri, M.; Sekhon, R.S.; Heckwolf, M.; Kaeppler, H.; de Leon, N.; Mansfield, S.D.; Kaeppler, S.M.; Sedbrook, J.C.; Karlen, S.D.; Ralph, J. Suppression of cinnamoyl-CoA reductase increases the level of monolignol ferulates incorporated into maize lignins (2017), Biotechnol. Biofuels, 10, 109 .
[Yan 2019] Yan, X.; Liu, J.; Kim, H.; Liu, B.; Huang, X.; Yang, Z.; Lin, Y.J.; Chen, H.; Yang, C.; Wang, J.P.; Muddiman, D.C.; Ralph, J.; Sederoff, R.R.; Li, Q.; Chiang, V.L. CAD1 and CCR2 protein complex formation in monolignol biosynthesis in Populus trichocarpa (2019), New Phytol., 222, 244-260 .
[Borah 2018] Borah, P.; Khurana, J.P. The OsFBK1 E3 ligase subunit affects anther and root secondary cell wall thickenings by mediating turnover of a cinnamoyl-CoA reductase (2018), Plant Physiol., 176, 2148-2165 .
[Wang 2017] Wang, Z.; Ge, Q.; Wang, Z. Concerning the role of cinnamoyl CoA reductase gene in phenolic acids biosynthesis in Salvia miltiorrhiza (2017), Russ. J. Plant Physiol., 64, 553-559 .
[Chao 2019] Chao, N.; Jiang, W.T.; Wang, X.C.; Jiang, X.N.; Gai, Y. Novel motif is capable of determining CCR and CCR-like proteins based on the divergence of CCRs in plants (2019), Tree Physiol., 39, 2019-2026 .